KRT33A (keratin 33A)
Signalling relations curated in SPIKE. Organism: Homo sapiens.

- Interacts with: DNPEP (Y2H) [PMID 17145710]; CDC20 (Y2H) [PMID 17145710]